YDR316W-A (SGD:S000007398)
Organism: Saccharomyces cerevisiae S288C
Type: Gene Ontology causal activity model

Annotated activities:
- YDR316W-A has RNA binding [PMID 9582191]
- YDR316W-A acts in retrotransposition [PMID 9582191]
Other statements:
- YDR316W-A (located in retrotransposon nucleocapsid) [PMID 9582191]